Coverage of the insulin receptor signaling pathway
Characterization of the Mouse Pancreatic Islet Proteome and Comparative Analysis with Other Mouse Tissues. Vladislav A. Petyuk, et al. J Proteome Res. ;7(8):3114-3126. PMC2749725, Figure 1

Coverage of the insulin receptor signaling pathway. Proteins detected with one and at least two peptides are colored with green and red, respectively. Undetected proteins and low molecular weight chemical compounds are shown in white.

Automatic matches of the figure's words to Homo sapiens gene names (unchecked): PTEN, GRB2, RS1, PDK1, CRK, BAD, MTOR, CRAT, GRB10, EIF4E, OCEL1
